Organism: Erwinia amylovora ATCC 49946
Source: RegPrecise 3
Regulator type: RNA regulatory element
Size: 8 genes in 1 operons
Method: comparative genomics reconstruction; positions are relative to the first gene's start codon

Regulated operons:
- hisG-hisD-hisC-hisB-hisH-hisA-hisF-hisI. Element: CATCACCACCATCAC... at -191 (score 110.4). Genes: hisG (EAM_2141): ATP phosphoribosyltransferase (EC 2.4.2.17); hisD (EAM_2142): Histidinol dehydrogenase (EC 1.1.1.23); hisC (EAM_2143): Histidinol-phosphate aminotransferase (EC 2.6.1.9); hisB (EAM_2144): Histidinol-phosphatase (EC 3.1.3.15) / Imidazoleglycerol-phosphate dehydratase (EC 4.2.1.19); hisH (EAM_2145): Imidazole glycerol phosphate synthase amidotransferase subunit (EC 2.4.2.-); hisA (EAM_2146): Phosphoribosylformimino-5-aminoimidazole carboxamide ribotide isomerase (EC 5.3.1.16); hisF (EAM_2147): Imidazole glycerol phosphate synthase cyclase subunit (EC 4.1.3.-); hisI (EAM_2148): Phosphoribosyl-AMP cyclohydrolase (EC 3.5.4.19) / Phosphoribosyl-ATP pyrophosphatase (EC 3.6.1.31).

Regulon: His_leader regulon
Biological process: Histidine biosynthesis
Regulator family: RF00514
Regulog: His_leader - Enterobacteriales
